Complement and coagulation cascades
Organism: Bos taurus. WikiPathways WP1056.
This pathway was inferred from Homo sapiens pathway WP558 (r95109)] with a 88.0% conversion rate.
Classified as: complement system pathway

Blood coagulation is a series of coordinated and calcium-dependent proenzyme-to-serine protease conversions likely to be localized on the surfaces of activated cells in vivo. It culminates in the formation of thrombin, the enzyme responsible for the conversion of soluble fibrinogen to the insoluble fibrin clot.
The kallikrein-kinin system is an endogenous metabolic cascade, triggering of which results in the release of vasoactive kinins (bradykinin-related peptides). Kinin peptides are implicated in many physiological and pathological processes including the regulation of blood pressure and sodium homeostasis, inflammatory processes, and the cardioprotective effects of preconditioning.
Complement is a system of plasma proteins that is activated by the presence of pathogens. There are three pathways of complement activation: the classical pathway, the lectin pathway, and the alternative pathway. All of these pathways generate a crucial enzymatic activity that, intern, generates the effector molecules of complement. The three main consequences of complement activation are the opsonization of pathogens, the recruitment of inflammatory and immunocompetent cells, and the direct killing of pathogens.
Source: KEGG (http://www.genome.jp/dbget-bin/www_bget?pathway:map04610)

Interactions:
- TFPI -| (F7, F3)
- TFPI is linked to (F10, F5)
- (F7, F3) -> (F10, F5)
- (F10, F5) -> F2
- F2 -> F2R + (F7, F3)
- F2 -> FGB
- F2R -> Platelet, monocyte, lymphocyte, endothelial cells, smooth muscle cells activation, etc (dashed line)
- FGB -> Fibrin monomer
- Fibrin monomer -> Clot (dashed line)
- Clot -> fibrin degradation products (promoted by PLG; dashed line)
- Vascular injury -> (F7, F3) (dashed line)
- SERPIND1 -| F2
- CPB2 -| Fibrin monomer
- F13B -> Fibrin monomer
- (SERPINA5 (LOC338050), SERPINA1, A2M, SERPINC1) -| (F10, F5)
- (SERPINA5 (LOC338050), SERPINA1, A2M, SERPINC1) -| Thrombin
- (SERPINA5 (LOC338050), SERPINA1, A2M, SERPINC1) -| 109821
- (SERPINA5 (LOC338050), SERPINA1, A2M, SERPINC1) -| (F8, F9, VWF)
- (SERPINA5 (LOC338050), SERPINA1, A2M, SERPINC1) -| (PROC, PROS1)
- Thrombin -> THBD + 109821 + F13B
- THBD -> (PROC, PROS1)
- (PROC, PROS1) -> (F10, F5) + (F8, F9, VWF)
- (PROC, PROS1) -> SERPINE1
- SERPINE1 -| PLAT
- PLAT -> PLG
- PLG -> C3 Convertase (dashed line)
- C3 Convertase -> (C3, CFB)
- C3 Convertase -> CLTC
- C3 Convertase -> C5AR1:C3AR1 complex
- (C3, CFB) -> C3 Convertase (stimulated by CFD)
- CLTC -> Cell lysis (promoted by (C7, C6, C8G, C9); dashed line)
- 109821 -> (F8, F9, VWF)
- (F8, F9, VWF) -> (F10, F5)
- PLAU -> PLAUR
- PLAUR -> Cell adhesion, migration, proliferation, etc (dashed line)
- Collagen, basement membrane, activated platelets, etc. -> F12 (dashed line)
- F12 -> 109821
- F12 -> PLG + KLKB1
- F12 -> (C3, CFB) (dashed line)
- KLKB1 -> PLG
- KLKB1 -> KNG1
- KNG1 -> F12 (with KLKB1)
- KNG1 -> Bradykinin
- Bradykinin -> BDKRB1
- BDKRB1 -> Cell adhesion, migration, proliferation, etc (dashed line)
- SERPINF2 -| PLG
- (CRRY, MCP (LOC616002), Daf2, CD55) -| C3 Convertase
- CFH -| (C3, CFB)
- CFI -| C3 Convertase
- CLU -| (C7, C6, C8G, C9)
- CD59A -| (C7, C6, C8G, C9)
- Zymosan, insulin, etc. -> (C3, CFB) (dashed line)
- LMAN1 is linked to (MASP2, MASP1)
- (MASP2, MASP1) -> (C2, C4 (C4A))
- (C2, C4 (C4A)) -> C3 Convertase
- (C2, C4 (C4A)) -> CR2:CR1 complex (with CLTC, C3 Convertase)
- Antibody/antigen complex is linked to C1QB

Genes and proteins (58): C2, PLAT, CFD, F8, LOC338050, F9, F2R, CLU, SERPINA1, TFPI, CFH, FGB, KLKB1, MASP2, C5AR1, A2M, LOC616002, F13B, F10, F7, CR2, F3, SERPING1, C1S, C1QC, BDKRB1, C7, F5, VWF, PLAU, SERPINF2, C3AR1, THBD, CLTC, CFI, F2, LOC112446756, PROC, CD55, PROS1, PLAUR, C1QB, SERPINE1, C6, C1QA, C8G, F12, LMAN1, C9, SERPINC1, PLG, SERPIND1, C3, CFB, MASP1, CPB2, C4A, KNG1

Metabolites: Fibrin monomer, Bradykinin

Diagram labels: Coagulation Cascade; Extrinsic pathway; Cross-linked fibrin polymer; Degradation; Kinin kallikrein system; Fibrinolytic system; Complement Cascade; Alternative Pathway; Lectin Pathway; C3b/Bb; C4b/2a; membrane attack complex; C3b; Classical Pathway; C4a; C3a; C5a; Mediators; C3b/4b, C3b, C3d
Notes on components:
- C7: MGI:88235 LL:109828